Curated chemical-gene interactions, Comparative Toxicogenomics Database
Organism: Danio rerio

The compound affects the expression of mRNA:
- abcc2, abhd4, abi1a, acacb, acadm, acat2, ache, actc1b, actb1, actb2, acvr1ba, ada2a, add1, adh8a, adoa, agfg1a, agmo, agpat4, ahr2, ahsa1a, ak2, aldh3a2a, alg1, alpi.1, amd1, angptl3, ankrd6b, anos1b, anp32e, antxr1c, anxa11b, anxa2a, anxa3b, anxa4, apoa1a, apoa4b.1, apoba, aqp8a.1, arf2a, arf2b, arf5, arhgdia, arhgdig, arl13a, arnt2, arpc1a, arpc1b, arpc5b, arrdc2, asph, atf7b, atl3, atp1a1a.1, atp1a1a.3, atp1a1a.4, atp1a3a, atp1a3b, atp1b1b, atp2a1l, atp2a2b, atp2b4, atp5f1a, atp5meb, atp5po, atp6v1b2a, atrnl1b, aup1, aurkb, azin1b, b2m, baz1a, bccip, bfb, bmal2, bmp1a, bmp3, bnip3lb, brd2a, brd3a, brd7, BTBD2, btf3, bzw1a, bzw1b, c1qc, c3a.1, c3a.2, c3a.3, c6.2, c7b, c8b, c9, calcoco2, calr, capgb, capn8, casc3, casp8, cast, ccdc47, ccl27a, ccnd1, ccng1, cct6a, cct8, cd2bp2, cd74b, cd74a, cd99l2, cdh1, cdk1, cdkn1bb, cdv3, cebpg, cetn2, cfl1, chac1, chchd2, chd7, chmp1a, chmp4bb, chpt1, cib2, cilp, cki, cldn10l2, cldn3c, clic4, clu, cmlc1, cndp2, cnppd1, col18a1a, col2a1a, col2a1b, copa, copb1, copz2, cotl1, cox15, cox4i1, cp, cpa5, cratb, CREB3L3, CREBBP, cstf3, ctbp1, cth, ctnnd1 (PMID 20353558)
- ctrb.1, ctsba, ctsk, ctsla, cul1a, cul1b, cyp1a, cyp1c1, dap3, dclk1a, dcn, dcp1a, dctn3, ddi2, ddost, ddx27, ddx39b, ddx3xa, ddx42, ddx5, ddx56, decr2, desi1a, dharma, dicer1, dla, dlat, dlgap5, dlx1a, dmd, dmxl2, dnajb11, dnajc3a, dnmt1, dock8, dpp3, dtwd1, dync1h1, echs1, edem1, edn1, eef1g, ehmt1a, eif2ak1, eif2s1b, eif2s3, eif3ba, eif3d, eif3m, eif3a, eif4a1b, eif4g2a, ela2, ela3l, elavl1a, elavl3, elovl5, entpd6, epas1b, epas1a, erap1a, ercc8, ergic3, esco2, esr1, etfb, etv4, f10, faah2b, fabp3, fads2, fbln1, FBP1, fech, fgb, fgfr3, fgg, fkbp1b, fkbp8, flna, foxa1, foxd1, foxp2, foxq1b, frzb, fxr, fzd2, fzd3a, fzr1a, gata6, gbp, gch2, gclm, gja13.1, gja1b, gja9a, glra3, gnai2b, gnat1, gnb1l, gnb5b, gng3, gng7, gnl2, gnl3, gnl3l, gnptg, gnrh3, golgb1, gorasp2, got1, got2b, gpia, gps2, gpt2, grna, grna.1, grnb, gsta.1, gstp1.2, gstt1a, gtf2b, gtpbp6, gucy2f, h2ax, H3F3A, hao1, hapln3, hbaa1, hbbe1.1, hdlbpa, hdr, herpud1, hey2, heyl, hmgb1a, hmgb3a, hmx3a, homeza, hoxa10b, hoxa3a, hoxb6a, hoxc12b, hoxc13a, hp, hpxa, hsp90ab1, hsp90b1, hspa8, hspd1 (PMID 20353558)
- hyou1, ifi30a, ift80, igfbp1a, igiv1s5, il17rd, ilf3b, impdh2, ing4, ing5b, inhbaa, ints6, irak4, islr2, isoc1, itga5, itih3b.1, jak1, junbb, jupa, keap1a, kita, klc1b, klf1, klf10, klf12a, klf2a, klf4, klhl11, kmt2ba, krcp, kyat3.2, lcp1, ldha, ldhba, letm2, lgals9l1, lox, lrrfip1a, lrrtm1, luc7l, lyz, macf1a, maea, magoh, malt1, map1lc3a, mapk12a, mapkapk2a, marchf5l, marcksb, masp2, mat2aa, max, mbtps1, mcl1b, med31, meis1b, meis3, mfsd2b, mgp, mhc1uea, mhc1ufa, mhc1uxa2, mhc2dab, mibp2, mical3a, mindy1, mmp14a, mov10a, mphosph10, mrpl24, mt2, mtdha, mthfsd, mtnr1al, mtr, mtx1b, mtx3, mymk, mynn, myo18ab, naca, napab, ncam1b, ndc80, ndfip1, ndrg1a, ndufb8, ndufs1, ndufs3, ndufs5, ndufv1, nelfcd, nfkbiab, nfkbiz, nipsnap2, nme2a, nme2b.2, nots, npc2.1, nploc4, npm1b, nr1d2b, nr2f1b, nr5a2, nrxn2a, nsfa, nsun2, NT5C2, tbxta, nudc, nup50, nup85, odad4, ogdha, opn1mw2, opn1mw4, oprk1, or42e1, pa2g4b, pabpc1b, papola, papolg, pax3a, pax7a, pax8, pax9, pbk, pcxb, pcdh10b, PCDH18, pcm1, pdcd10a, pdcd4a, pdia4, per1b, pgam2, pgd, pggt1b, pgm1, phb1, phf20a, phf3, pias2, pitpnaa, pitpnb, pklr, pkp2, pla2g4aa (PMID 20353558)
- plekhf2, plk4, plp1b, pls3, plxna3, pnp5a, polr2g, polr3k, pou3f3a, pou4f2, ppiab, ppm1ba, ppp1cc, ppp2cb, ppp2r1ba, ppp2r5eb, ppp6c, ppp6r3, prdx6, prkab1b, prmt3, prpf3, prph, prps1a, prrx1a, prtfdc1b, psat1, psma2b, psma4, psma5, psmb1, psmb7, psmb8a, psmb9b, psmc1b, psmc4, psmc6, psmd11a, psmd2, psmd3, psmd9, psme1, psme2, ptch1, ptch2, pth3r, ptk2ab, ptpmt1, ptpn1, ptprna, pus1, pus7, pvalb8, pxk, pycard, pzp, qdprb.2, rab13, RAB35, rac1a, rac3a, rack1, rasgef1ba, rbmx, rbp2a, rcl1, rcn3, relt, rem1, retsat.2, rgs6, rgs9bp, rhoaa, rhoca, riok3, rnf113a, rnpep, rorab, rpl10a, rpl11, rpl12, rpl14, rpl18a, rpl28, rpl30, rpl34, rpl35a, rpl36, rpp38, rprmb, rps11, rps13, rps14, rps15, rps19, rps2, rps20, rps26l, rps29, rps3a, rps9, rpsa, rsl24d1, rtn1a, runx1, rxrab, rxrbb, sae1, sar1b, sart3, sat1b, scinla, scp2a, scpep1, sdc4, sdf2, sdf2l1, sdhda, sdk2b, sec24d, selenop, selenop2, selp, sema3h, senp3b, septin7a, serpind1, sesn1, setdb2, sf3b4, sfxn2, sgk1, sh2d3cb, shbg, SHISA2, sigmar1, six4a, skib, slc11a2, slc16a9a, slc25a25a, slc25a3b, slc25a32a, slc35e3, slc35h1, slc38a4, slc39a6, slc4a2a, smad3a, smc1a (PMID 20353558)
- smg7, smo, smyhc1, snx12, snx27b, snx6, socs3b, sox11a, sppl3, sqstm1, ss18, ssr3, stam, stat3, stip1, stm, strn3, stt3a, stxbp1a, stxbp3, suclg2, sult3st1, SUZ12, sycp3, syncrip, tab3, taldo1, TAPBP, tbp, tbpl1, tbxas1, tfap2c, tgfbi, tgif1, thoc1, tia1, timp2a, tjp3, tlcd1, tmem129, tmem214, tmem33, tmem38a, tmem68, top2a, tpbgl, tpcn3, tpd52l2b, tpp1, tprb, tpst1, traip, tram1, triqk, tuba5, tuba8l4, tubb4bb, tubgcp2, twist1a, txnrd3, u2af2b, ube2v2, ubl7b, ucp2, ugdh, ugt1ab, ugt1b1, unc45b, uso1, usp14, usp24, usp25, usp3, vdac1, ventx, vps26a, vps36, vtg3, wsb1, wwp2, xiap, yaf2, ybx1, yrk, ywhaba, ywhabl, zbtb16a, zbtb48, zc3h14, zdhhc13, zfp36l1a, zfp36l2, zfpm2a, zmpste24, znf280d, znf326, znf451, znf532, znrf1, zp2.6, zp3a.1 (PMID 20353558)
- cyp1a, sod1 (PMID 25240424)
- tuba1b (PMID 30912647)

The compound results in increased expression of mRNA:
- agt, apom, atp6v1e1b, cebpb, cebpd, cfb, cfhl4, cox7c, dffa, fga, ggcx, gsk3ab, pora, psmc2, psmc3, pygl, sdha (PMID 20353558)
- il1b, il6, ptgs2a, TNF (PMID 37985964)
- GH, igf1ra, igf1rb (PMID 29803886)
- malat1, mbpa (PMID 30912647)
- abcc5 (PMID 20869459)
- mt2 (PMID 15245916)

The compound results in decreased expression of mRNA:
- igf2a, igf2b, igf2r, igfbp2a, igfbp5b (PMID 29803886)
- gfap, syn2a (PMID 30912647)
- ache (PMID 25240424)
- p2rx7 (PMID 23872137)

The compound results in decreased activity of protein:
- ache (PMID 21074552)
- ada (PMID 20226812)
- cat (PMID 23872137)
- msh6 (PMID 26130599)
- slc25a20 (PMID 25849418)

The compound results in decreased expression of protein:
- cdh1, krt8 (PMID 20353558)

The compound results in increased activity of protein:
- cat (PMID 37985964)

The compound results in increased expression of protein:
- TNF (PMID 37985964)

Interactions in context:
- ABCB7 protein results in decreased susceptibility to the compound (PMID 27734548)
- Dithiothreitol inhibits the reaction [the compound results in decreased activity of ADA protein] (PMID 20226812)
- [Adenosine Triphosphate co-treated with the compound] results in decreased activity of CAT protein (PMID 23872137)
- fullerene C60 analog promotes the reaction [the compound results in increased expression of MT2 mRNA] (PMID 23941233)
- Dithioerythritol inhibits the reaction [the compound results in decreased activity of SLC25A20 protein] (PMID 25849418)

Effects on cell and tissue processes:
- [the compound affects embryo development] which affects bone development, in Embryo, Nonmammalian, Spine (PMID 37985964)
- the compound affects embryo development, in Embryo, Nonmammalian, Pericardium (PMID 30912647)
- the compound affects embryo development, in Embryo, Nonmammalian, Tail (PMID 30912647)
- the compound affects embryo development, in Embryo, Nonmammalian, Yolk Sac (PMID 30912647)
- the compound affects embryo development, in Embryo, Nonmammalian, Spine (PMID 30912647)
- the compound affects embryo development, in Embryo, Nonmammalian (PMID 37985964)
- [the compound affects embryo development] which affects heart development, in Embryo, Nonmammalian, Heart (PMID 37985964)
- the compound results in decreased glutathione peroxidase activity, in Embryo, Nonmammalian (PMID 37985964)
- the compound results in increased glutathione transferase activity, in Embryo, Nonmammalian (PMID 37985964)
- the compound results in decreased hatching, in Embryo, Nonmammalian (PMID 37985964)
- the compound affects larval locomotory behavior, in Embryo, Nonmammalian (PMID 37985964)
- Adenosine Triphosphate promotes the reaction [the compound results in increased lipid catabolic process] (PMID 23872137)
- the compound promotes the reaction [Adenosine Triphosphate results in increased lipid catabolic process] (PMID 23872137)
- the compound results in increased lipid catabolic process (PMID 23872137)
- the compound results in decreased locomotion involved in locomotory behavior, in Embryo, Nonmammalian, Pericardium (PMID 30912647)
- the compound results in increased negative regulation of heart rate, in Embryonic Structures, Heart (PMID 29803886)
- the compound results in increased negative regulation of multicellular organism growth, in Embryo, Nonmammalian (PMID 29803886)
- the compound results in increased positive regulation of leukocyte proliferation, in Neutrophils (PMID 29902668)
- the compound results in decreased sensory perception of touch, in Embryo, Nonmammalian (PMID 37985964)
- the compound results in decreased startle response, in Embryo, Nonmammalian (PMID 37985964)
- the compound affects superoxide dismutase activity (PMID 25240424)
- the compound results in increased superoxide dismutase activity, in Embryo, Nonmammalian (PMID 37985964)

Compound: Mercuric Chloride (MeSH D008627)
